EC 1.11.1.5: cytochrome-c peroxidase (BRENDA) (part 4 of 6)
Reaction: 2 ferrocytochrome c + H2O2 = 2 ferricytochrome c + 2 H2O

Function (continued):
- physiological function (bacterial di-heme cytochrome c peroxidases (CcpAs) protect the cell from reactive oxygen species by reducing hydrogen peroxide to water); Geobacter sulfurreducens [Hoffmann 2009]
- physiological function (cytochrome c peroxidase is a mitochondrial heme-based H2O2 sensor that modulates antioxidant defense. The enzyme in intermembrane space functions primarily as a mitochondrial H2O2 sensing and signaling protein in yeast cells. Ccp1 H2O2 sensing and signaling regulate Sod2 activity to control superoxide levels. Respiration-derived H2O2 is removed principally by mitochondrial catalase Cta1, which is regulated in a H2O2-dependent manner by Ccp1, overview); Saccharomyces cerevisiae [Martins 2013]
- physiological function (disruption of the cytochrome c peroxidase gene causes a decrease of the membrane NADH peroxidase activity, impairs the resistance of growing culture to exogenous hydrogen peroxide and hampers aerobic growth. The mutation does not affect the activity or oxygen affinity of the respiratory chain, or the kinetics of cytochrome d reduction. Cytochrome c peroxidase does not terminate the cytochrome bc1 branch of Zymomonas mobilis); Zymomonas mobilis [Balodite 2014]
- physiological function (electron transfer); Saccharomyces cerevisiae [Hays Putnam 2009]
- physiological function (increased copy number of CCP1 on chromosome XI activates respiratory metabolism and decreases pyruvate levels in an aneuploid sake yeast); Saccharomyces cerevisiae [Fujimaru 2021]
- physiological function (involvement of ZmCytC in the aerobic respiratory chain via the cytochrome bc1 complex in addition to the previously proposed direct interaction with ubiquinol and its contribution to protection against oxidative stress); Zymomonas mobilis [Charoensuk 2011]
- physiological function (the parasite's peroxidase LmP helps to protect the parasite from oxidative stress. LmP is a heme peroxidase that catalyzes the peroxidation of mitochondrial cytochrome c); Leishmania major [Jasion 2012b]

Localisation:
- cell surface (noncovalent association with cell surface, exposed to cell exterior); Methylococcus capsulatus [Karlsen 2005]
- cytoplasm; Campylobacter jejuni [Bingham-Ramos 2008]
- membrane; Zymomonas mobilis [Charoensuk 2011]
- membrane (the enzyme is a lipoprotein sarkosyl-soluble); Neisseria gonorrhoeae [Turner 2003]
- mitochondrial intermembrane space; Saccharomyces cerevisiae [Bonagura 2003, Kwon 2003, Martins 2013]
- mitochondrion; Saccharomyces pastorianus, Saccharomyces cerevisiae, Cryptococcus neoformans, Leishmania major, Candida albicans [Yonetani 1976, Yonetani 1966b, Giles 2005, Dabir 2007, Jasion 2012b, Shin 2017, Fujimaru 2021]
- mitochondrion (Ccp1); Saccharomyces cerevisiae [Martins 2013]
- periplasm; Campylobacter jejuni, Shewanella oneidensis [Bingham-Ramos 2008, Schuetz 2011]
- periplasm (92% of total enzyme activity); Pseudomonas stutzeri [Goodhew 1990]
- periplasm (98% of nonmembrane-bound enzyme activity); Paracoccus denitrificans [Goodhew 1990]

Source tissue:
- heart; Bos taurus [Osipov 2006, Vladimirov 2006a, Vladimirov 2006b]

Post-translational modification:
- no glycoprotein; Pseudomonas aeruginosa [Soininen 1973]
- proteolytic modification (sequence contains a leader peptide with a putative cleavage site between A41 and H42); Methylococcus capsulatus [Karlsen 2005]

Variants:
- a mutant lacking the putative cytochrome c peroxidase DocA shows a 10fold reduction in colonization of the chick cecum compared to wild-type enzyme, a mutant lacking the putative cytochrome c peroxidase CJJ0382 demonstrates a maximal 50fold colonization defect that is dependent on the inoculum dose; Campylobacter jejuni [Bingham-Ramos 2008]
- an unactivated mutant devoid of the protein loop shows 10% of turnover activity of the wild type enzyme in the activated form; Pseudomonas aeruginosa [Hsiao 2007]
- construction of a DELTAccpA mutant Shewanella oneidensis line; Shewanella oneidensis [Schuetz 2011]
- construction of disruption knockout mutant DELTAZmcytC, phenotype, overview; Zymomonas mobilis [Charoensuk 2011]
- construction of three apolar distal heme pocket mutants of CcP with altered pH dependencies compared to the wild-type enzyme; Saccharomyces cerevisiae [Bidwai 2013]
- construction of three apolar distal heme pocket mutants of CcP with enhanced binding of 1-methoxynaphthalene near the heme and enhanced hydroxylation activity of 1-methoxynaphthalene; Saccharomyces cerevisiae [Erman 2013]
- disruption and deletion mutants show intracellular growth defects in macrophage like cells in vitro. The enzyme provides protection against oxidative stress within macrophages in vitro; Cryptococcus neoformans [Giles 2005]
- distal pocket mutants, proximal pocket mutants, channel mutants, surface mutations; Saccharomyces cerevisiae [Erman 2002]
- generation of enzyme disruption mutant DELTAccp1, SOD2 activity is significantly lower in W191F ccp1 mutant cells than in DELTAccp1 deletion mutant cells; Saccharomyces cerevisiae [Martins 2013]
- mutant with deletion of the translation start codon and 800 bp of the enzyme gene. Almost as active as the wild-type enzyme; Neisseria gonorrhoeae [Turner 2003]
- significant decreases in the rate of reaction with hydrogen peroxide with 56-, 300-, and 6200fold decreases for mutant (W51H), mutant (W51H/H52W), and mutant (W51H/H52L), respectively, compared to that of wild-type cytochrome c peroxidase, indicating that the position of the distal histidine has a significant effect on the rate of reaction with H2O2; Saccharomyces cerevisiae [Foshay 2009]
- site-directed mutagenesis, a distal pocket mutant; Saccharomyces cerevisiae [DiCarlo 2011]
- variant of cytochrome c peroxidase in which the proposed electron transfer pathway is excised from the structure, leaving a water filled channel in its place; Saccharomyces cerevisiae [Hays Putnam 2009]
- A124K/K128A (site-directed mutagenesis, no significant changes); Geobacter sulfurreducens [Hoffmann 2009]
- A193F (surface mutant, shift in reduction potential to -170 mV. Analysis of spectroscopic properties); Saccharomyces cerevisiae [Dicarlo 2007]
- A193W (mutant designed to incorporate a Trp-based extension to move oxidizing equivalents from the heme to the protein surface. Mutant is able to oxidize veratryl alcohol substrate with turnover numbers greater than wild type); Saccharomyces cerevisiae [Field 2017]
- A193W/Y229W (mutant designed to incorporate a Trp-based extension to move oxidizing equivalents from the heme to the protein surface. Mutant is able to oxidize veratryl alcohol substrate with turnover numbers greater than wild type, possibly using an electron hopping mechanism); Saccharomyces cerevisiae [Field 2017]
- D146N (surface mutant, shift in reduction potential to -173 mV. Analysis of spectroscopic properties); Saccharomyces cerevisiae [Dicarlo 2007]
- D146N/D148N (surface mutant, shift in reduction potential to -173 mV. Analysis of spectroscopic properties); Saccharomyces cerevisiae [Dicarlo 2007]
- D18K (positive-to-negative charge-reversal mutant); Saccharomyces cerevisiae [Pearl 2007]
- D210K (positive-to-negative charge-reversal mutant); Saccharomyces cerevisiae [Pearl 2007]
- D235A (proximal pocket mutant, shift in reduction potential to -78 mV. Analysis of spectroscopic properties); Saccharomyces cerevisiae [Dicarlo 2007]
- D235E (proximal pocket mutant, shift in reduction potential to -113 mV. Analysis of spectroscopic properties); Saccharomyces cerevisiae [Dicarlo 2007]
- D235N (predominantly hexacoordinate between pH 4 and pH8); Saccharomyces cerevisiae [Erman 1998]
- D235N (proximal pocket mutant, shift in reduction potential to -79 mV. Analysis of spectroscopic properties); Saccharomyces cerevisiae [Dicarlo 2007]
- D33K (positive-to-negative charge-reversal mutant); Saccharomyces cerevisiae [Pearl 2007]
- D34K (the mutation causes large increases in the Michaelis constant indicating a reduced affinity for cytochrome c); Saccharomyces cerevisiae [Pearl 2007, Pearl 2008]
- D34N (surface mutant, shift in reduction potential to -175 mV. Analysis of spectroscopic properties); Saccharomyces cerevisiae [Dicarlo 2007]
- D37E/P44D/V45D (redesign of a manganese-binding site, ratio kcat/KM values for manganese oxidation is 0.33 per mM and s at pH 5.0); Phanerodontia chrysosporium [Pfister 2007]
- D37E/V45E/H181E (redesign of a manganese-binding site, ratio kcat/KM values for manganese oxidation is 0.25 per mM and s at pH 5.0); Phanerodontia chrysosporium [Pfister 2007]
- D37K (positive-to-negative charge-reversal mutant); Saccharomyces cerevisiae [Pearl 2007]
- D37K (the mutation causes large increases in the Michaelis constant indicating a reduced affinity for cytochrome c); Saccharomyces cerevisiae [Pearl 2008]
- E117H (no enzymatic activity); Rhodobacter capsulatus [De Smet 2006]
- E117K (no enzymatic activity); Rhodobacter capsulatus [De Smet 2006]
- E117L (no enzymatic activity); Rhodobacter capsulatus [De Smet 2006]
- E118K (positive-to-negative charge-reversal mutant); Saccharomyces cerevisiae [Pearl 2007]
- E118K (the mutation causes large increases in the Michaelis constant indicating a reduced affinity for cytochrome c); Saccharomyces cerevisiae [Pearl 2008]
- E123D (distal heme pocket mutant, no detectable electrocatalytic turnover of substrate in the highpotential regime); Shewanella oneidensis [Frato 2016]
- E123Q (distal heme pocket mutant, no detectable electrocatalytic turnover of substrate in the highpotential regime); Shewanella oneidensis [Frato 2016]
- E17K (positive-to-negative charge-reversal mutant); Saccharomyces cerevisiae [Pearl 2007]
- E201K (positive-to-negative charge-reversal mutant); Saccharomyces cerevisiae [Pearl 2007]
- E209K (positive-to-negative charge-reversal mutant); Saccharomyces cerevisiae [Pearl 2007]
- E290C (formation of a covalent complex with cytochrome c mutant K79C, kinetic studies. Residual activity of complex is due to unreacted enzyme that copurifies with the complex. In the complex, the Pelletier-Kraut site is blocked which results in zero catalytic activity); Saccharomyces cerevisiae [Nakani 2006b]
- E290K (positive-to-negative charge-reversal mutant); Saccharomyces cerevisiae [Pearl 2007]
- E290K (the mutation causes large increases in the Michaelis constant indicating a reduced affinity for cytochrome c); Saccharomyces cerevisiae [Pearl 2008]
- E290N (surface mutant, shift in reduction potential to -177 mV. Analysis of spectroscopic properties); Saccharomyces cerevisiae [Dicarlo 2007]
- E291K (positive-to-negative charge-reversal mutant); Saccharomyces cerevisiae [Pearl 2007]
- E291Q (surface mutant, shift in reduction potential to -162 mV. Analysis of spectroscopic properties); Saccharomyces cerevisiae [Dicarlo 2007]
- E32K (positive-to-negative charge-reversal mutant); Saccharomyces cerevisiae [Pearl 2007]
- E32Q (surface mutant, shift in reduction potential to -168 mV. Analysis of spectroscopic properties); Saccharomyces cerevisiae [Dicarlo 2007]
- E35K (positive-to-negative charge-reversal mutant); Saccharomyces cerevisiae [Pearl 2007]
- E98K (positive-to-negative charge-reversal mutant); Saccharomyces cerevisiae [Pearl 2007]
- F102W (distal heme pocket mutant, 10fold decrease in peroxidase activity and high-potential catalytic turnover of hydrogen peroxide); Shewanella oneidensis [Frato 2016]
- F81W (modest changes in in vitro peroxidase assays); Nitrosomonas europaea [Frato 2016]
- G41E/V45E/H181D (redesign of a manganese-binding site, ratio kcat/KM values for manganese oxidation is 0.10 per mM and s at pH 5.0); Phanerodontia chrysosporium [Pfister 2007]
- G41E/V45E/W51F/H181D/W191F (redesign of a manganese-binding site, ratio kcat/KM values for manganese oxidation is 0.6 per mM and s at pH 5.0); Phanerodontia chrysosporium [Pfister 2007]
- G94K/K97Q/R100I (site-directed mutagenesis, triple point mutant is created to mimic the critical loop region of, but its crystal structure reveals that the inactive, bishistidinyl-coordinated form of the active-site heme group is retained); Geobacter sulfurreducens [Hoffmann 2009]
- H52D (distal pocket mutant, shift in reduction potential to -221 mV. Analysis of spectroscopic properties); Saccharomyces cerevisiae [Dicarlo 2007]
- H52E (distal pocket mutant, reduction potential -183 mV, comparable to wild-type); Saccharomyces cerevisiae [Dicarlo 2007]
- H52K (distal pocket mutant, shift in reduction potential to -157 mV. Analysis of spectroscopic properties); Saccharomyces cerevisiae [Dicarlo 2007]
- H52L; site-directed mutagenesis, a distal pocket mutant [DiCarlo 2011]
- H52L (distal pocket mutant, shift in reduction potential to -170 mV. Analysis of spectroscopic properties); Saccharomyces cerevisiae [Dicarlo 2007]
- H52L (exhibits multiple forms in solution, with a reversible temperature-dependent interconversion, indicating the presence of a dynamic equilibrium between enzyme forms, which favors an apparent single form at low temperature and low pH, and a different form at high temperature and high pH); Saccharomyces cerevisiae [Satterlee 2003]
- H52L (reacts with H2O2 at a lower rate); Saccharomyces cerevisiae [Erman 1998]
- H52L (with slower cyanide dissociation rate constant for the heme group with respect to the wild-type enzyme); Saccharomyces cerevisiae [Bidwai 2003]
- H52L/W191F (proximal pocket mutant, shift in reduction potential to -151 mV. Analysis of spectroscopic properties); Saccharomyces cerevisiae [Dicarlo 2007]
- H52N; distal pocket mutant, shift in reduction potential to -259 mV, most negative reduction potential of all mutants analyzed. Analysis of spectroscopic properties [Dicarlo 2007]
- H59G (the distal His of the L-heme is removed); Nitrosomonas europaea [Wolf 2018]
- H71G (55% activity compared to the wild type enzyme, contains a high-spin, presumably five-coordinate, peroxidatic heme site); Pseudomonas aeruginosa [Lee 2007]
- H71G (about 55% of wild-type activity. Five-coordinate, peroxidatic heme structure contrary to six-coordinate structure of wild-type, formation of a tryptophan radical species during catalysis); Pseudomonas aeruginosa [Lee 2007]
- H71G (the unactivated H71G mutant shows 75% of turnover activity of the wild-type enzyme in the activated form); Pseudomonas aeruginosa [Hsiao 2007]
- H71G/W94A (4% activity compared to the wild type enzyme, contains a high-spin, presumably five-coordinate, peroxidatic heme site); Pseudomonas aeruginosa [Lee 2007]
- H71G/W94A (about 4% of wild-type activity. Five-coordinate, peroxidatic heme structure contrary to six-coordinate structure of wild-type, formation of a porphyrin radical species during catalysis); Pseudomonas aeruginosa [Lee 2007]
- H74M (no enzymatic activity, reduced redox potential. The introduced methionine does not ligate the N-terminal heme); Rhodobacter capsulatus [De Smet 2006]
- H80G (the distal His of the L-heme is removed); Shewanella oneidensis [Wolf 2018]
- H81G (mutant is highly active); Shewanella oneidensis [Frato 2016]
- H93G (site-directed mutagenesis); Geobacter sulfurreducens [Seidel 2012]
- K12C (characterization of complex with yeast cytochrome c mutant K79C. Cytochrome c is covalently bound and located 90° from its primary binding site. Catalytic activity is similar to wild-type cytochrome c peroxidase); Saccharomyces cerevisiae [Nakani 2006a]
- K149D (positive-to-negative charge-reversal mutant); Saccharomyces cerevisiae [Pearl 2007, Pearl 2008]
- K264C (characterization of complex with yeast cytochrome c mutant K79C. Cytochrome c is covalently bound and located 90° from its primary binding site. Catalytic activity is similar to wild-type cytochrome c peroxidase); Saccharomyces cerevisiae [Nakani 2006a]
- M118H (no enzymatic activity); Rhodobacter capsulatus [De Smet 2006]
- M118L (7.3% of wild-type activity); Rhodobacter capsulatus [De Smet 2006]
- M219Q/F247N (site-directed mutagenesis); Shewanella oneidensis [Pulcu 2012]
- M278H (no enzymatic activity, reduced redox potential. Mutant contains two low-potential hemes); Rhodobacter capsulatus [De Smet 2006]
- M297H (site-directed mutagenesis); Geobacter sulfurreducens [Seidel 2012]
- N184R (the N184R variant introduces potential hydrogen bonding interactions for ascorbate binding); Saccharomyces cerevisiae [Murphy 2008]
- N184R/W191F (site-directed mutagenesis); Saccharomyces cerevisiae [Murphy 2008]
- N78C (characterization of complex with yeast cytochrome c mutant K79C. Cytochrome c is covalently bound and located 90° from its primary binding site. Catalytic activity is similar to wild-type cytochrome c peroxidase); Saccharomyces cerevisiae [Nakani 2006a]
- P75T/H81K/E84Q (site-directed mutagenesis); Shewanella oneidensis [Pulcu 2012]
- pH dependence of the reduction potential and heme binding site structure analysis of wild-type and mutant enzymes using photoreduction and spectroscopic methods, respectively, overview (Saccharomyces cerevisiae); R48L/W51L/H52L [DiCarlo 2011]
- Q107L (no enzymatic activity); Rhodobacter capsulatus [De Smet 2006]
- Q113N (distal heme pocket mutant, no detectable electrocatalytic turnover of substrate in the highpotential regime); Shewanella oneidensis [Frato 2016]
- R31E (positive-to-negative charge-reversal mutant); Saccharomyces cerevisiae [Pearl 2007, Pearl 2008]
- R48A/W51A/H52A (less than 0.02% of wild-type activity. The imidazole binding curve is biphasic. The fast phase of imidazole binding is linearly dependent on the imidazole concentration while the slow phase is independent of imidazole concentration. Imidazole binding is pH dependent with the strongest binding observed at high pH. Mutant displays higher binding affinities for 1-methylimidazole and 4-nitroimidazole than wild-type CcP); Saccharomyces cerevisiae [Bidwai 2015]
- R48A/W51A/H52A (site-directed mutagenesis, the mutant has altered pKA values compred to the wild-type enzyme); Saccharomyces cerevisiae [Bidwai 2013]
- R48A/W51A/H52A (site-directed mutagenesis, the mutant shows 34fold higher activity with 1-methoxynaphthalene than the wild-type enzyme. While wild-type CcP is very stable to oxidative degradation by excess hydrogen peroxide, mutant CcP is inactivated within four cycles of the peroxygenase reaction); Saccharomyces cerevisiae [Erman 2013]
- R48K (hexacoordinate, high-spin, unreactive against H2O2); Saccharomyces cerevisiae [Vitello 1993, Erman 1998]
- R48L (reacts with H2O2 at a lower rate); Saccharomyces cerevisiae [Vitello 1993, Erman 1998]
- R48L/W51L/H52L (less than 0.02% of wild-type activity. The imidazole binding curve is biphasic. The fast phase of imidazole binding is linearly dependent on the imidazole concentration while the slow phase is independent of imidazole concentration. Imidazole binding is pH dependent with the strongest binding observed at high pH. Mutant displays higher binding affinities for 1-methylimidazole and 4-nitroimidazole than wild-type CcP); Saccharomyces cerevisiae [Bidwai 2015]
- R48L/W51L/H52L (site-directed mutagenesis, the mutant has altered pKA values compred to the wild-type enzyme); Saccharomyces cerevisiae [Bidwai 2013]
- R48L/W51L/H52L (site-directed mutagenesis, the mutant shows higher activity with 1-methoxynaphthalene than the wild-type enzyme); Saccharomyces cerevisiae [Erman 2013]
- R48V/W51V/H52V (less than 0.02% of wild-type activity. The imidazole binding curve is biphasic. Both phases have a hyperbolic dependence on the imidazole concentration. Imidazole binding is pH dependent with the strongest binding observed at high pH. Mutant displays higher binding affinities for 1-methylimidazole and 4-nitroimidazole than wild-type CcP); Saccharomyces cerevisiae [Bidwai 2015]
- R48V/W51V/H52V (site-directed mutagenesis, the mutant has altered pKA values compred to the wild-type enzyme); Saccharomyces cerevisiae [Bidwai 2013]
- R48V/W51V/H52V (site-directed mutagenesis, the mutant shows higher activity with 1-methoxynaphthalene than the wild-type enzyme); Saccharomyces cerevisiae [Erman 2013]
- S134P (site-directed mutagenesis, distortion of the loop region, accompanied by an opening of the active-site loop, leaving the enzyme in a constitutively active state); Geobacter sulfurreducens [Hoffmann 2009]
- S134P/V135K (site-directed mutagenesis, distortion of the loop region, accompanied by an opening of the active-site loop, leaving the enzyme in a constitutively active state); Geobacter sulfurreducens [Hoffmann 2009]
- Saccharomyces cerevisiae [Dicarlo 2007]
- Saccharomyces cerevisiae (H52Q); distal pocket mutant, shift in reduction potential to -224 mV. Analysis of spectroscopic properties [Dicarlo 2007, DiCarlo 2011]
- Saccharomyces cerevisiae (R48A/W51A/H52A); distal pocket mutant, shift in reduction potential to -163 mV. Analysis of spectroscopic properties [Dicarlo 2007]
- Saccharomyces cerevisiae (R48E); distal pocket mutant, shift in reduction potential to -179 mV. Analysis of spectroscopic properties [Dicarlo 2007]
- Saccharomyces cerevisiae (R48K); distal pocket mutant, reduction potential -186 mV, comparable to wild-type. Analysis of spectroscopic properties [Dicarlo 2007]
- Saccharomyces cerevisiae (R48L); distal pocket mutant, shift in reduction potential to -164 mV. Analysis of spectroscopic properties [Dicarlo 2007]
- Saccharomyces cerevisiae (R48L/W51L/H52L); distal pocket mutant, shift in reduction potential to -146 mV. Analysis of spectroscopic properties [Dicarlo 2007]
- Saccharomyces cerevisiae (R48V/W51V/H52V); distal pocket mutant, shift in reduction potential to -150 mV. Analysis of spectroscopic properties [Dicarlo 2007]
- Saccharomyces cerevisiae (W191F); proximal pocket mutant, shift in reduction potential to -202 mV. Analysis of spectroscopic properties [Dicarlo 2007]
- Saccharomyces cerevisiae (W51H); distal pocket mutant, shift in reduction potential to -200 mV. Analysis of spectroscopic properties [Dicarlo 2007]
- Saccharomyces cerevisiae (W51H/H52L); distal pocket mutant, shift in reduction potential to -162 mV. Analysis of spectroscopic properties [Dicarlo 2007]
- site-directed mutagenesis, a distal pocket mutant (Saccharomyces cerevisiae) [DiCarlo 2011]
- V197C/C128A (as active as the wild-type enzyme. Used to generate a covalent complex with a mutant cytochrome c); Saccharomyces cerevisiae [Guo 2004]
- V5C (characterization of complex with yeast cytochrome c mutant K79C. Cytochrome c is covalently bound via disulfide formation of the mutated residues and located on the back-side of the enzyme, 180° from its primary binding site. Catalytic activity is similar to wild-type cytochrome c peroxidase. Significant electrostatic repulsion of the two cytochrome c molecules bound in an 2:1 complex which decreases as the ionic strength of buffer increases); Saccharomyces cerevisiae [Nakani 2006a]
- W191F (catalytically inactive mature Ccp1 mutant, Ccp1W191F is a more persistent H2O2 signaling protein than wild-type Ccp1); Saccharomyces cerevisiae [Martins 2013]
- W191F (less efficient at catalytic turnover than the wild-type enzyme); Escherichia coli [Tsaprailis 2003]
- W191F (mutation eliminates electron fast hole hopping through residue W191, enhancing accumulation of charge-separated intermediate and extending the timescale for binding/dissociation of the charge-separated complex. The photocycle includes dissociation/recombination of the charge-separated binary complex and a charge-separated ternary complex, [Zn-protoporphyrin+CcP, Fe2+cytochrome c, Fe3+cytochrome]); Saccharomyces cerevisiae [Page 2015]
- W191F (reacts with H2O2 at a slightly higher rate); Saccharomyces cerevisiae [Erman 1998]
- W191F (side chain replacement followed by four iterations of side chain sampling plus minimization of a region within 6 A of Trp191, in W191F partial formation of a covalent link from Trp51 to the heme is observed); Saccharomyces cerevisiae [Pipirou 2009]
- W191F (site-directed mutagenesis); Saccharomyces cerevisiae [Murphy 2008]
- W191F (study of the role of intracomplex dynamics in controlling electron transfer, use of Zn-enzyme in 1:1 complex with cytochrome c); synthetic construct [Seifert 2005]
- W191G (provides a specific site near heme from which substrates might be oxidized); Saccharomyces cerevisiae [Musah 1997]
- W191G (the mutant exhibits a loop-gated artificial protein cavity); Escherichia coli [Baron 2007]
- W51F (exhibits extensive dimerization); Escherichia coli [Tsaprailis 2003]
- W51H (altered electronic absorption spectra, indicating that the heme group in the mutants is six-coordinate rather than five-coordinate as it is in wild-type cytochrome c peroxidase, weaker effect on cyanide binding, with the cyanide affinity only 2-8times weaker than for cytochrome c peroxidase); Saccharomyces cerevisiae [Foshay 2009]

References:
[Yonetani 1976] Yonetani, T. Cytochrome C peroxidase (1976), The Enzymes, 3rd Ed. (Boyer, P. D. , ed. ), 13, 345-361.
[Yonetani 1966b] Yonetani, T.; Ohnishi, T. Cytochrome c peroxidase, a mitochondrial enzyme of yeast (1966), J. Biol. Chem., 241, 2983-2984.
[Soininen 1973] Soininen, R.; Ellfolk, N. Pseudomonas cytochrome c peroxidase. 8. The amino acid composition of the enzyme (1973), Acta Chem. Scand., 27, 2193-2198.
[Musah 1997] Musah, R.A.; Goodin, D.B. Introduction of novel substrate oxidation into cytochrome c peroxidase by cavity complementation: Oxidation of 2-aminothiazole and covalent modification of the enzyme (1997), Biochemistry, 36, 11665-11674.
[Vitello 1993] Vitello, L.B.; Erman, J.E.; Miller, M.A.; Wang, J.; Kraut, J. Effect of arginine-48 replacement on the reaction between cytochrome c peroxidase and hydrogen peroxide (1993), Biochemistry, 32, 9807-9818.
[Erman 1998] Erman, J.E.; Vitello, L.B. Cytochrome c peroxidase: a model heme protein (1998), J. Biochem. Mol. Biol., 31, 307-327.
[Erman 2002] Erman, J.E.; Vitello, L.B. Yeast cytochrome c peroxidase: mechanistic studies via protein engineering (2002), Biochim. Biophys. Acta, 1597, 193-220.
[Turner 2003] Turner, S.; Reid, E.; Smith, H.; Cole, J. A novel cytochrome c peroxidase from Neisseria gonorrhoeae: a lipoprotein from a Gram-negative bacterium (2003), Biochem. J., 373, 865-873.
[Bidwai 2003] Bidwai, A.; Witt, M.; Foshay, M.; Vitello, L.B.; Satterlee, J.D.; Erman, J.E. Cyanide binding to cytochrome c peroxidase (H52L) (2003), Biochemistry, 42, 10764-10771.
[Satterlee 2003] Satterlee, J.D.; Savenkova, M.I.; Foshay, M.; Erman, J.E. Temperature, pH, and solvent isotope dependent properties of the active sites of resting-state and cyanide-ligated recombinant cytochrome c peroxidase (H52L) revealed by proton hyperfine resonance spectra (2003), Biochemistry, 42, 10772-10782.
[Bonagura 2003] Bonagura, C.A.; Bhaskar, B.; Shimizu, H.; Li, H.; Sundaramoorthy, M.; McRee, D.E.; Goodin, D.B.; Poulos, T.L. High-resolution crystal structures and spectroscopy of native and compound I cytochrome c peroxidase (2003), Biochemistry, 42, 5600-5608.
[Kwon 2003] Kwon, M.; Chong, S.; Han, S.; Kim, K. Oxidative stresses elevate the expression of cytochrome c peroxidase in Saccharomyces cerevisiae (2003), Biochim. Biophys. Acta, 1623, 1-5.
[Giles 2005] Giles, S.S.; Perfect, J.R.; Cox, G.M. Cytochrome c peroxidase contributes to the antioxidant defense of Cryptococcus neoformans (2005), Fungal Genet. Biol., 42, 20-29.
[Tsaprailis 2003] Tsaprailis, G.; English, A.M. Different pathways of radical translocation in yeast cytochrome c peroxidase and its W191F mutant on reaction with H(2)O(2) suggest an antioxidant role (2003), J. Biol. Inorg. Chem., 8, 248-255.
[Guo 2004] Guo, M.; Bhaskar, B.; Li, H.; Barrows, T.P.; Poulos, T.L. Crystal structure and characterization of a cytochrome c peroxidase-cytochrome c site-specific cross-link (2004), Proc. Natl. Acad. Sci. USA, 101, 5940-5945.
[Goodhew 1990] Goodhew, C.F.; Wilson, I.B.; Hunter, D.J.; Pettigrew, G.W. The cellular location and specificity of bacterial cytochrome c peroxidases (1990), Biochem. J., 271, 707-712.
[Nakani 2006a] Nakani, S.; Vitello, L.B.; Erman, J.E. Characterization of four covalently-linked yeast cytochrome c/cytochrome c peroxidase complexes: Evidence for electrostatic interaction between bound cytochrome c molecules (2006), Biochemistry, 45, 14371-14378.
[Nakani 2006b] Nakani, S.; Viriyakul, T.; Mitchell, R.; Vitello, L.B.; Erman, J.E. Characterization of a covalently linked yeast cytochrome c-cytochrome c peroxidase complex: evidence for a single, catalytically active cytochrome c binding site on cytochrome c peroxidase (2006), Biochemistry, 45, 9887-9893.
[Osipov 2006] Osipov, A.N.; Stepanov, G.O.; Vladimirov, Y.A.; Kozlov, A.V.; Kagan, V.E. Regulation of cytochrome C peroxidase activity by nitric oxide and laser irradiation (2006), Biochemistry (Moscow), 71, 1128-1132.
[Vladimirov 2006a] Vladimirov, Y.A.; Proskurnina, E.V.; Izmailov, D.Y.; Novikov, A.A.; Brusnichkin, A.V.; Osipov, A.N.; Kagan, V.E. Mechanism of activation of cytochrome C peroxidase activity by cardiolipin (2006), Biochemistry (Moscow), 71, 989-997.
[Vladimirov 2006b] Vladimirov, Y.A.; Proskurnina, E.V.; Izmailov, D.Y.; Novikov, A.A.; Brusnichkin, A.V.; Osipov, A.N.; Kagan, V.E. Cardiolipin activates cytochrome c peroxidase activity since it facilitates H2O2 access to heme (2006), Biochemistry (Moscow), 71, 998-1005.
[Karlsen 2005] Karlsen, O.A.; Kindingstad, L.; Angelskar, S.M.; Bruseth, L.J.; Straume, D.; Puntervoll, P.; Fjellbirkeland, A.; Lillehaug, J.R.; Jensen, H.B. Identification of a copper-repressible C-type heme protein of Methylococcus capsulatus (Bath). A member of a novel group of the bacterial di-heme cytochrome c peroxidase family of proteins (2005), FEBS J., 272, 6324-6335.
[Seifert 2005] Seifert, J.L.; Pfister, T.D.; Nocek, J.M.; Lu, Y.; Hoffman, B.M. Hopping in the electron-transfer photocycle of the 1:1 complex of Zn-cytochrome c peroxidase with cytochrome c (2005), J. Am. Chem. Soc., 127, 5750-5751.
[De Smet 2006] De Smet, L.; Savvides, S.N.; Van Horen, E.; Pettigrew, G.; Van Beeumen, J.J. Structural and mutagenesis studies on the cytochrome c peroxidase from Rhodobacter capsulatus provide new insights into structure-function relationships of bacterial di-heme peroxidases (2006), J. Biol. Chem., 281, 4371-4379.
[Pfister 2007] Pfister, T.D.; Mirarefi, A.Y.; Gengenbach, A.J.; Zhao, X.; Danstrom, C.; Conatser, N.; Gao, Y.G.; Robinson, H.; Zukoski, C.F.; Wang, A.H.; Lu, Y. Kinetic and crystallographic studies of a redesigned manganese-binding site in cytochrome c peroxidase (2007), J. Biol. Inorg. Chem., 12, 126-137.
[Dicarlo 2007] Dicarlo, C.M.; Vitello, L.B.; Erman, J.E. Effect of active site and surface mutations on the reduction potential of yeast cytochrome c peroxidase and spectroscopic properties of the oxidized and reduced enzyme (2007), J. Inorg. Biochem., 101, 603-613.
[Lee 2007] Lee, Y.; Boycheva, S.; Brittain, T.; Boyd, P.D. Intramolecular electron transfer in the dihaem cytochrome c peroxidase of Pseudomonas aeruginosa (2007), Chembiochem, 8, 1440-1446.
[Baron 2007] Baron, R.; McCammon, J.A. Dynamics, hydration, and motional averaging of a loop-gated artificial protein cavity: the W191G mutant of cytochrome c peroxidase in water as revealed by molecular dynamics simulations (2007), Biochemistry, 46, 10629-10642.
[Pearl 2007] Pearl, N.M.; Jacobson, T.; Arisa, M.; Vitello, L.B.; Erman, J.E. Effect of single-site charge-reversal mutations on the catalytic properties of yeast cytochrome c peroxidase: mutations near the high-affinity cytochrome c binding site (2007), Biochemistry, 46, 8263-8272.
[Pearl 2008] Pearl, N.M.; Jacobson, T.; Meyen, C.; Clementz, A.G.; Ok, E.Y.; Choi, E.; Wilson, K.; Vitello, L.B.; Erman, J.E. Effect of single-site charge-reversal mutations on the catalytic properties of yeast cytochrome c peroxidase: evidence for a single, catalytically active, cytochrome c binding domain (2008), Biochemistry, 47, 2766-2775.
[Dabir 2007] Dabir, D.V.; Leverich, E.P.; Kim, S.K.; Tsai, F.D.; Hirasawa, M.; Knaff, D.B.; Koehler, C.M. A role for cytochrome c and cytochrome c peroxidase in electron shuttling from Erv1 (2007), EMBO J., 26, 4801-4811.
[Bingham-Ramos 2008] Bingham-Ramos, L.K.; Hendrixson, D.R. Characterization of two putative cytochrome c peroxidases of Campylobacter jejuni involved in promoting commensal colonization of poultry (2008), Infect. Immun., 76, 1105-1114.
[Hsiao 2007] Hsiao, H.C.; Boycheva, S.; Watmough, N.J.; Brittain, T. Activation of the cytochrome c peroxidase of Pseudomonas aeruginosa. The role of a heme-linked protein loop: a mutagenesis study (2007), J. Inorg. Biochem., 101, 1133-1139.
[Murphy 2008] Murphy, E.J.; Metcalfe, C.L.; Basran, J.; Moody, P.C.; Raven, E.L. Engineering the substrate specificity and reactivity of a heme protein: creation of an ascorbate binding site in cytochrome c peroxidase (2008), Biochemistry, 47, 13933-13941.
[Hays Putnam 2009] Hays Putnam, A.M.; Lee, Y.T.; Goodin, D.B. Replacement of an electron transfer pathway in cytochrome c peroxidase with a surrogate peptide (2009), Biochemistry, 48, 1-3.
[Pipirou 2009] Pipirou, Z.; Guallar, V.; Basran, J.; Metcalfe, C.L.; Murphy, E.J.; Bottrill, A.R.; Mistry, S.C.; Raven, E.L. Peroxide-dependent formation of a covalent link between Trp51 and the heme in cytochrome c peroxidase (2009), Biochemistry, 48, 3593-3599.
[Foshay 2009] Foshay, M.C.; Vitello, L.B.; Erman, J.E. Relocation of the distal histidine in cytochrome c peroxidase: properties of CcP(W51H), CcP(W51H/H52W), and CcP(W51H/H52L) (2009), Biochemistry, 48, 5417-5425.
[Hoffmann 2009] Hoffmann, M.; Seidel, J.; Einsle, O. CcpA from Geobacter sulfurreducens is a basic di-heme cytochrome c peroxidase (2009), J. Mol. Biol., 393, 951-965.
[Schuetz 2011] Schuetz, B.; Seidel, J.; Sturm, G.; Einsle, O.; Gescher, J. Investigation of the electron transport chain to and the catalytic activity of the diheme cytochrome c peroxidase CcpA of Shewanella oneidensis (2011), Appl. Environ. Microbiol., 77, 6172-6180.
[Seidel 2012] Seidel, J.; Hoffmann, M.; Ellis, K.E.; Seidel, A.; Spatzal, T.; Gerhardt, S.; Elliott, S.J.; Einsle, O. MacA is a second cytochrome c peroxidase of Geobacter sulfurreducens (2012), Biochemistry, 51, 2747-2756.
[Pulcu 2012] Pulcu, G.S.; Frato, K.E.; Gupta, R.; Hsu, H.R.; Levine, G.A.; Hendrich, M.P.; Elliott, S.J. The diheme cytochrome c peroxidase from Shewanella oneidensis requires reductive activation (2012), Biochemistry, 51, 974-985.
[Bidwai 2013] Bidwai, A.K.; Meyen, C.; Kilheeney, H.; Wroblewski, D.; Vitello, L.B.; Erman, J.E. Apolar distal pocket mutants of yeast cytochrome c peroxidase: hydrogen peroxide reactivity and cyanide binding of the TriAla, TriVal, and TriLeu variants (2013), Biochim. Biophys. Acta, 1834, 137-148.
[Erman 2013] Erman, J.E.; Kilheeney, H.; Bidwai, A.K.; Ayala, C.E.; Vitello, L.B. Peroxygenase activity of cytochrome c peroxidase and three apolar distal heme pocket mutants: hydroxylation of 1-methoxynaphthalene (2013), BMC Biochem., 14, 19.
[Martins 2013] Martins, D.; Kathiresan, M.; English, A.M. Cytochrome c peroxidase is a mitochondrial heme-based H2O2 sensor that modulates antioxidant defense (2013), Free Radic. Biol. Med., 65C, 541-551.
[DiCarlo 2011] DiCarlo, C.M.; Vitello, L.B.; Erman, J.E. Reduction potential of yeast cytochrome c peroxidase and three distal histidine mutants: dependence on pH (2011), J. Inorg. Biochem., 105, 532-537.
[Charoensuk 2011] Charoensuk, K.; Irie, A.; Lertwattanasakul, N.; Sootsuwan, K.; Thanonkeo, P.; Yamada, M. Physiological importance of cytochrome c peroxidase in ethanologenic thermotolerant Zymomonas mobilis (2011), J. Mol. Microbiol. Biotechnol., 20, 70-82.
[Jasion 2012b] Jasion, V.S.; Doukov, T.; Pineda, S.H.; Li, H.; Poulos, T.L. Crystal structure of the Leishmania major peroxidase-cytochrome c complex (2012), Proc. Natl. Acad. Sci. USA, 109, 18390-18394.
[Page 2015] Page, T.R.; Hoffman, B.M. Control of cyclic photoinitiated electron transfer between cytochrome c peroxidase (W191F) and cytochrome c by formation of dynamic binary and ternary complexes (2015), Biochemistry, 54, 1188-1197 .
[Frato 2016] Frato, K.E.; Walsh, K.A.; Elliott, S.J. Functionally distinct bacterial cytochrome c peroxidases proceed through a common (electro)catalytic intermediate (2016), Biochemistry, 55, 125-132 .
[Bidwai 2015] Bidwai, A.; Ayala, C.; Vitello, L.B.; Erman, J.E. Apolar distal pocket mutants of yeast cytochrome c peroxidase Binding of imidazole, 1-methylimidazole and 4-nitroimidazole to the triAla, triVal, and triLeu variants (2015), Biochim. Biophys. Acta, 1854, 919-929 .
[Field 2017] Field, M.J.; Bains, R.K.; Warren, J.J. Using an artificial tryptophan "wire" in cytochrome c peroxidase for oxidation of organic substrates (2017), Dalton Trans., 46, 11078-11083 .
[Shin 2017] Shin, Y.; Lee, S.; Ku, M.; Kwak, M.K.; Kang, S.O. Cytochrome c peroxidase regulates intracellular reactive oxygen species and methylglyoxal via enzyme activities of erythroascorbate peroxidase and glutathione-related enzymes in Candida albicans (2017), Int. J. Biochem. Cell Biol., 92, 183-201 .
[Balodite 2014] Balodite, E.; Strazdina, I.; Galinina, N.; McLean, S.; Rutkis, R.; Poole, R.; Kalnenieks, U. Structure of the Zymomonas mobilis respiratory chain Oxygen affinity of electron transport and the role of cytochrome c peroxidase (2014), Microbiology, 160, 2045-2052 .
[Wolf 2018] Wolf, M.W.; Rizzolo, K.; Elliott, S.J.; Lehnert, N. Resonance Raman, electron paramagnetic resonance, and magnetic circular dichroism spectroscopic investigation of diheme cytochrome c peroxidases from Nitrosomonas europaea and Shewanella oneidensis (2018), Biochemistry, 57, 6416-6433 .
[Fujimaru 2021] Fujimaru, Y.; Kusaba, Y.; Zhang, N.; Dai, H.; Yamamoto, Y.; Takasaki, M.; Kakeshita, T.; Kitagaki, H. Extra copy of the mitochondrial cytochrome-c peroxidase gene confers a pyruvate-underproducing characteristic of sake yeast through respiratory metabolism (2021), J. Biosci. Bioeng., 131, 640-646 .